A mathematical model (Homo sapiens)

Compartments: On_tumour (size 1) NCIT:C3058, NCIT:C9292; Off_tumour (size 1) BTO:0000553, BTO:0000141

Species
- CAR_T-cells_on-tumour [On_tumour]: symbol CAR_T_cells_on_tumour; initial 0; NCIT:C137999; CL:0000084
- Tumour_cells [On_tumour]: initial 3.35e+10; BTO:0000527; CL:0001063; CHEBI:144829; NCIT:C134496
- CAR_T-cells_off-tumour [Off_tumour]: symbol CAR_T_cells_off_tumour; initial 2e+08; NCIT:C137999; CL:0000084
- B_cells [Off_tumour]: initial 2.5e+10; CL:0000236; PR:000001002
- CAR_T-cells_total [On_tumour]: symbol CAR_T_cells_total; initial 2e+08; fixed; NCIT:C137999; CL:0000084

Reactions
1. CAR_T-cell_proliferation: (nothing) => CAR_T-cells_on-tumour [On_tumour]
   modifiers: Tumour_cells [On_tumour] (raises the rate), CAR_T-cells_off-tumour [Off_tumour] (raises the rate)
   rate = Rate_Law_for_CAR_T_cell_proliferation(rho_C, CAR_T_cells_on_tumour, Tumour_cells, g_T, k, CAR_T_cells_off_tumour)
   GO:0042098
2. CAR_T-cell_depletion: CAR_T-cells_on-tumour [On_tumour] => (nothing)
   modifier: Tumour_cells [On_tumour] (raises the rate)
   rate = On_tumour * Rate_Law_for_CAR_T_cell_depletion(alpha_1, CAR_T_cells_on_tumour, Tumour_cells, g_C, tao_C)
   NCIT:C175900, GO:0008219
3. tumour_growth: (nothing) => Tumour_cells [On_tumour]
   rate = On_tumour * Rate_Law_for_tumour_growth(rho_T, Tumour_cells)
   GO:0040007, NCIT:C28378
4. tumour_death: Tumour_cells [On_tumour] => (nothing)
   modifier: CAR_T-cells_on-tumour [On_tumour] (raises the rate)
   rate = On_tumour * Rate_Law_for_tumour_death(alpha_2, CAR_T_cells_on_tumour, Tumour_cells)
   GO:0008219
5. B-cell_induced_CAR_T-cell_proliferation: (nothing) => CAR_T-cells_off-tumour [Off_tumour]
   modifier: B_cells [Off_tumour] (raises the rate)
   rate = Off_tumour * Rate_Law_for_B_cell_induced_CAR_T_cell_proliferation(rho_C_bar, CAR_T_cells_off_tumour, B_cells, g_B)
   GO:0042098
6. CAR_T-cell_off_tumour_depletion: CAR_T-cells_off-tumour [Off_tumour] => (nothing)
   rate = Off_tumour * Rate_Law_for_B_cell_induced_CAR_T_cell_depletion(tao_C, CAR_T_cells_off_tumour, k)
   EFO:0009832, GO:0008219
7. CAR_T-cell_induced_B-cell_death: B_cells [Off_tumour] => (nothing)
   modifier: CAR_T-cells_off-tumour [Off_tumour] (raises the rate)
   rate = Off_tumour * Rate_Law_for_CAR_T_cell_induced_B_cell_death(alpha_B, B_cells, CAR_T_cells_off_tumour, tao_B)
   GO:0008219

Rules and equations
- CAR_T_cells_total = CAR_T_cells_on_tumour + CAR_T_cells_off_tumour

Functions
- Rate_Law_for_tumour_growth(rho_T, T) = rho_T * T
- Rate_Law_for_tumour_death(alpha_2, C, T) = alpha_2 * C * T
- Rate_Law_for_B_cell_induced_CAR_T_cell_proliferation(rho_C_bar, C_bar, B, g_B) = rho_C_bar * C_bar * B / (g_B + B)
- Rate_Law_for_B_cell_induced_CAR_T_cell_depletion(tao_C, C_bar, k) = 1 / tao_C * C_bar + k * C_bar
- Rate_Law_for_CAR_T_cell_induced_B_cell_death(alpha_B, B, C_bar, tao_B) = alpha_B * B * C_bar + 1 / tao_B * B
- Rate_Law_for_CAR_T_cell_depletion(alpha_1, C, T, g_C, tao_C) = alpha_1 * C * T / (g_C + C) + 1 / tao_C * C
- Rate_Law_for_CAR_T_cell_proliferation(rho_C, C, T, g_T, k, C_bar) = k * C_bar + rho_C * C * T / (g_T + T)

Parameters
rho_C = 0.9 1/d; g_T = 1e+10 #; alpha_1 = 0.02 1/d; g_C = 2e+09 #; tao_C = 7 d; rho_T = 0.02 1/d; alpha_2 = 2.5e-10 1/(d); rho_C_bar = 0.9 1/d; g_B = 1e+10 #; k = 0.2; alpha_B = 4.5e-11 1/(d); tao_B = 60 d

This is Leon-Triana2021 - Competition between tumour cells and dual-target CAR T-cells (BioModels BIOMD0000001014).

Organism: Homo sapiens
Publication: PMID 33572301
Annotated as: NCIT:C94498, NCIT:C126102, GO:0002837, NCIT:C15438, DOID:3068

This model of the use of chimeric antigen receptor (CAR)-T cell therapy in the treatment of solid tumours is described in the article: "Dual-Target CAR-Ts with On- and Off-Tumour Activity May Override Immune Suppression in Solid Cancers: A Mathematical Proof of Concept" Odelaisy León-Triana, Antonio Pérez-Martínez, Manuel Ramírez-Orellana and Víctor M. Pérez-García Cancers 2021, 13, 703.; doi: 10.3390/cancers13040703
Comment: This is the second mathematical model, derived from equations 3 to 6, used in the paper. Reproduction of Figure 5b was achieved by setting alpha_1 = 0.183, in substitution for alpha_1 = 0.2 as quoted in the article.
Abstract: Chimeric antigen receptor (CAR)-T cell-based therapies have achieved substantial success against B-cell malignancies, which has led to a growing scientific and clinical interest in extending their use to solid cancers. However, results for solid tumours have been limited up to now, in part due to the immunosuppressive tumour microenvironment, which is able to inactivate CAR-T cell clones. In this paper we put forward a mathematical model describing the competition of CAR-T and tumour cells, taking into account their immunosuppressive capacity. Using the mathematical model, we show that the use of large numbers of CAR-T cells targetting the solid tumour antigens could overcome the immunosuppressive potential of cancer. To achieve such high levels of CAR-T cells we propose, and study computationally, the manufacture and injection of CAR-T cells targetting two antigens: CD19 and a tumour-associated antigen. We study in silico the resulting dynamics of the disease after the injection of this product and find that the expansion of the CAR-T cell population in the blood and lymphopoietic organs could lead to the massive production of an army of CAR-T cells targetting the solid tumour, and potentially overcoming its immune suppression capabilities. This strategy could benefit from the combination with PD-1 inhibitors and low tumour loads. Our computational results provide theoretical support for the treatment of different types of solid tumours using T cells engineered with combination treatments of dual CARs with on- and off-tumour activity and anti-PD-1 drugs after completion of classical cytoreductive treatments.